Regulon: Lysine regulon
Organism: Shewanella amazonensis SB2B
Source: RegPrecise 3
Regulator type: RNA regulatory element
Size: 3 genes in 2 operons
Method: comparative genomics reconstruction; positions are relative to the first gene's start codon
Biological process: Lysine biosynthesis
Effector: Lysine
Regulator family: RF00168
Regulog: Lysine - Shewanellaceae

Regulated operons:
- lysC-dapA. Element: GGCACAGAAGAGGAG... at -313 (score 81.7). Genes: lysC (Sama_0603): Aspartokinase (EC 2.7.2.4); dapA (Sama_0604): Dihydrodipicolinate synthase (EC 4.2.1.52).
- lysW. Element: TCCTGAGTAGAGGTG... at -275 (score 106). Genes: lysW (Sama_1171): Predicted lysine transporter, NhaC family.
